Organism: Shewanella amazonensis (strain ATCC BAA-1098 / SB2B)

Sub-pathway: L-valine from pyruvate
Step 2 of 4: Ketol-acid reductoisomerase (NADP(+)), gene ilvC (Sama_3282), UniProt A1SAS8, EC 1.1.1.86
  (2R)-2,3-dihydroxy-3-methylbutanoate + NADP(+) = (2S)-2-acetolactate + NADPH + H(+) [RHEA:22068]
  (2R,3R)-2,3-dihydroxy-3-methylpentanoate + NADP(+) = (S)-2-ethyl-2-hydroxy-3-oxobutanoate + NADPH + H(+) [RHEA:13493]
  Cofactors: Mg(2+)
  Function: Involved in the biosynthesis of branched-chain amino acids (BCAA). Catalyzes an alkyl-migration followed by a ketol-acid reduction of (S)-2-acetolactate (S2AL) to yield (R)-2,3-dihydroxy-isovalerate. In the isomerase reaction, S2AL is rearranged via a Mg-dependent methyl migration to produce 3-hydroxy-3-methyl-2-ketobutyrate (HMKB). In the reductase reaction, this 2-ketoacid undergoes a metal-dependent reduction by NADPH to yield (R)-2,3-dihydroxy-isovalerate.
  Evidence for the pathway: by sequence model
Step 3 of 4: Dihydroxy-acid dehydratase, gene ilvD (Sama_3279), UniProt A1SAS5, EC 4.2.1.9
  (2R)-2,3-dihydroxy-3-methylbutanoate => 3-methyl-2-oxobutanoate + H2O [RHEA:24809]
  (2R,3R)-2,3-dihydroxy-3-methylpentanoate => (S)-3-methyl-2-oxopentanoate + H2O [RHEA:27694]
  Cofactors: [2Fe-2S] cluster, Mg(2+)
  Function: Functions in the biosynthesis of branched-chain amino acids. Catalyzes the dehydration of (2R,3R)-2,3-dihydroxy-3-methylpentanoate (2,3-dihydroxy-3-methylvalerate) into 2-oxo-3-methylpentanoate (2-oxo-3-methylvalerate) and of (2R)-2,3-dihydroxy-3-methylbutanoate (2,3-dihydroxyisovalerate) into 2-oxo-3-methylbutanoate (2-oxoisovalerate), the penultimate precursor to L-isoleucine and L-valine, respectively.
  Evidence for the pathway: by sequence model

Pathway: L-valine biosynthesis (amino-acid biosynthesis) in Shewanella amazonensis (strain ATCC BAA-1098 / SB2B).
